hsa-miR-141-5p
Type: microRNA
Organism: Homo sapiens
Identifier: URS000055E199_9606

Targets:
- hsa-miR-141-5p (microRNA) represses the expression of CXCL1 by post transcriptional regulation. PMID 25349304